Cadmium Chloride (part 26 of 32)
Mus musculus, Comparative Toxicogenomics Database, MeSH D019256

- Chloroquine inhibits the reaction [Cadmium Chloride results in increased expression of TNFRSF11A protein] (PMID 35843418)
- [Cadmium Chloride results in increased abundance of Cadmium] which results in decreased expression of TNFRSF11B mRNA (PMID 35772369)
- [Cadmium Chloride results in increased abundance of Cadmium] which results in decreased expression of TNFRSF11B protein (PMID 35772369)
- [Cadmium Chloride results in increased abundance of Cadmium] which results in increased expression of TNFRSF11B protein (PMID 31793751)
- [Cadmium Chloride results in increased abundance of Cadmium] which results in increased expression of TNFRSF12A mRNA (PMID 31614173)
- [Cadmium Chloride results in increased abundance of Cadmium] which results in increased expression of TNFRSF14 mRNA (PMID 37236586)
- [Cadmium Chloride results in increased abundance of Cadmium] which results in increased expression of TNFRSF18 mRNA (PMID 28111341)
- [Cadmium Chloride results in increased abundance of Cadmium] which results in increased expression of TNFRSF1B mRNA (PMID 37236586)
- [Cadmium Chloride results in increased abundance of Cadmium] which results in decreased expression of TNFRSF21 mRNA (PMID 37236586)
- [Cadmium Chloride results in increased abundance of Cadmium] which results in decreased expression of TNFRSF26 mRNA (PMID 37236586)
- [Cadmium Chloride results in increased abundance of Cadmium] which results in decreased expression of TNFSF10 mRNA (PMID 37325564)
- [Cadmium Chloride co-treated with TNFSF11] results in increased expression of TRAF6 mRNA (PMID 21723911)
- [[Cadmium Chloride results in increased abundance of Cadmium] which co-treated with TNFSF11 protein] results in increased expression of TRAF6 mRNA (PMID 35772369)
- [[Cadmium Chloride results in increased abundance of Cadmium] which co-treated with TNFSF11 protein] results in increased expression of TRAF6 protein (PMID 35772369)
- [Cadmium Chloride results in increased abundance of Cadmium] which results in increased expression of TNFSF11 mRNA (PMID 35772369)
- [Cadmium Chloride results in increased abundance of Cadmium] which results in increased expression of TNFSF11 protein (PMID 31793751, 35772369)
- [Cadmium Chloride results in increased abundance of Cadmium] which results in increased expression of TNFSF12 mRNA (PMID 28111341, 37236586)
- [Cadmium Chloride results in increased abundance of Cadmium] which results in increased expression of TNFSFM13 mRNA (PMID 37236586)
- [Cadmium Chloride results in increased abundance of Cadmium] which results in decreased expression of TNIK mRNA (PMID 28111341)
- [Cadmium Chloride results in increased abundance of Cadmium] which results in decreased expression of TNK2 mRNA (PMID 37236586)
- [Cadmium Chloride results in increased abundance of Cadmium] which results in increased expression of TNKS1BP1 mRNA (PMID 37236586)
- [Cadmium Chloride results in increased abundance of Cadmium] which results in increased expression of TNRC18 mRNA (PMID 37236586)
- [Cadmium Chloride results in increased abundance of Cadmium] which results in increased expression of TNRC6A mRNA (PMID 37236586)
- [Cadmium Chloride results in increased abundance of Cadmium] which results in decreased expression of TNRC6B mRNA (PMID 37325564)
- [Cadmium Chloride results in increased abundance of Cadmium] which results in increased expression of TNS1 mRNA (PMID 28111341)
- [Cadmium Chloride results in increased abundance of Cadmium] which results in increased expression of TNS3 mRNA (PMID 37236586)
- [Cadmium Chloride results in increased abundance of Cadmium] which results in decreased expression of TNXB mRNA (PMID 37236586)
- [Cadmium Chloride results in increased abundance of Cadmium] which results in increased expression of TOB2 mRNA (PMID 37236586)
- [Cadmium Chloride results in increased abundance of Cadmium] which results in decreased expression of TOMM20 mRNA (PMID 37236586)
- [Cadmium Chloride results in increased abundance of Cadmium] which results in decreased expression of TOMM22 mRNA (PMID 37236586)
- [Cadmium Chloride results in increased abundance of Cadmium] which results in decreased expression of TOMM6 mRNA (PMID 28111341)
- [Cadmium Chloride results in increased abundance of Cadmium] which results in increased expression of TOMM70A mRNA (PMID 37325564)
- [Cadmium Chloride results in increased abundance of Cadmium] which results in increased expression of TOMT mRNA (PMID 28111341)
- [Cadmium Chloride results in increased abundance of Cadmium] which results in decreased expression of TOP2A mRNA (PMID 37236586)
- [Methylnitronitrosoguanidine co-treated with Cadmium Chloride] results in increased expression of TOP2A mRNA (PMID 19840844)
- [Cadmium Chloride results in increased abundance of Cadmium] which results in decreased expression of TOP3B mRNA (PMID 37236586)
- [Cadmium Chloride results in increased abundance of Cadmium] which results in increased expression of TOR1A mRNA (PMID 37236586)
- [Cadmium Chloride results in increased abundance of Cadmium] which results in decreased expression of TOR1AIP1 mRNA (PMID 37236586)
- [Cadmium Chloride results in increased abundance of Cadmium] which results in increased expression of TOR1AIP1 mRNA (PMID 28111341)
- [Cadmium Chloride results in increased abundance of Cadmium] which results in increased expression of TOR1B mRNA (PMID 37236586)
- [Cadmium Chloride results in increased abundance of Cadmium] which results in increased expression of TP53 protein (PMID 26912277)
- [Cadmium Chloride results in increased abundance of Cadmium] which results in increased expression of TPBPA mRNA (PMID 37325564)
- [Cadmium Chloride results in increased abundance of Cadmium] which results in decreased expression of TPPP mRNA (PMID 37325564)
- [Cadmium Chloride results in increased abundance of Cadmium] which results in decreased expression of TPPP3 mRNA (PMID 37325564)
- [Cadmium Chloride results in increased abundance of Cadmium] which results in increased expression of TPRKB mRNA (PMID 37325564)
- [Cadmium Chloride results in increased abundance of Cadmium] which results in decreased expression of TRA2A mRNA (PMID 37325564)
- [Cadmium Chloride results in increased abundance of Cadmium] which results in increased expression of TRA2A mRNA (PMID 37236586)
- Melatonin inhibits the reaction [Cadmium Chloride results in increased expression of TRADD protein] (PMID 35844137)
- [Cadmium Chloride results in increased abundance of Cadmium] which results in increased expression of TRAF1 mRNA (PMID 28111341)
- [Cadmium Chloride results in increased abundance of Cadmium] which results in increased expression of TRAF3IP2 mRNA (PMID 37236586)
- [Cadmium Chloride results in increased abundance of Cadmium] which results in increased expression of TRAF3IP3 mRNA (PMID 37236586)
- [Cadmium Chloride results in increased abundance of Cadmium] which results in decreased expression of TRAF6 mRNA (PMID 37236586)
- [Cadmium Chloride results in increased abundance of Cadmium] which results in increased expression of TRAK1 mRNA (PMID 37236586)
- [Cadmium Chloride results in increased abundance of Cadmium] which results in increased expression of TRAK2 mRNA (PMID 37236586)
- [Cadmium Chloride results in increased abundance of Cadmium] which results in increased expression of TRAM1 mRNA (PMID 37325564)
- [Cadmium Chloride results in increased abundance of Cadmium] which results in decreased expression of TRANK1 mRNA (PMID 37325564)
- [Cadmium Chloride results in increased abundance of Cadmium] which results in increased expression of TRAP1 mRNA (PMID 37236586)
- [Cadmium Chloride results in increased abundance of Cadmium] which affects the expression of TRAPPC13 mRNA (PMID 28111341)
- [Cadmium Chloride results in increased abundance of Cadmium] which results in decreased expression of TRAPPC2B mRNA (PMID 37236586)
- [Cadmium Chloride results in increased abundance of Cadmium] which results in increased expression of TREM2 mRNA (PMID 37325564)
- [Cadmium Chloride results in increased abundance of Cadmium] which results in decreased expression of TRIB1 mRNA (PMID 37325564)
- [Cadmium Chloride results in increased abundance of Cadmium] which results in increased expression of TRIB1 mRNA (PMID 37236586)
- [Cadmium Chloride results in increased abundance of Cadmium] which results in increased expression of TRIM12C mRNA (PMID 37236586)
- [Cadmium Chloride results in increased abundance of Cadmium] which results in increased expression of TRIM14 mRNA (PMID 37236586)
- [Cadmium Chloride results in increased abundance of Cadmium] which results in increased expression of TRIM15 mRNA (PMID 37325564)
- [Cadmium Chloride results in increased abundance of Cadmium] which results in decreased expression of TRIM2 mRNA (PMID 37236586)
- [Cadmium Chloride results in increased abundance of Cadmium] which results in decreased expression of TRIM23 mRNA (PMID 37236586)
- [Cadmium Chloride results in increased abundance of Cadmium] which results in decreased expression of TRIM27 mRNA (PMID 28111341)
- [Cadmium Chloride results in increased abundance of Cadmium] which results in increased expression of TRIM30A mRNA (PMID 37236586)
- [Cadmium Chloride results in increased abundance of Cadmium] which affects the expression of TRIM33 mRNA (PMID 28111341)
- [Cadmium Chloride results in increased abundance of Cadmium] which results in decreased expression of TRIM33 mRNA (PMID 37236586)
- [Cadmium Chloride results in increased abundance of Cadmium] which results in decreased expression of TRIM37 mRNA (PMID 37236586)
- [Cadmium Chloride results in increased abundance of Cadmium] which results in decreased expression of TRIM47 mRNA (PMID 28111341, 37325564)
- [Cadmium Chloride results in increased abundance of Cadmium] which results in increased expression of TRIM47 mRNA (PMID 37236586)
- [Cadmium Chloride results in increased abundance of Cadmium] which results in increased expression of TRIM56 mRNA (PMID 37236586)
- [Cadmium Chloride results in increased abundance of Cadmium] which results in increased expression of TRIM66 mRNA (PMID 28111341)
- [Cadmium Chloride results in increased abundance of Cadmium] which results in decreased expression of TRIP10 mRNA (PMID 37325564)
- [Cadmium Chloride results in increased abundance of Cadmium] which results in decreased expression of TRIT1 mRNA (PMID 37236586)
- [Cadmium Chloride results in increased abundance of Cadmium] which results in decreased expression of TRMT10A mRNA (PMID 37325564)
- [Cadmium Chloride results in increased abundance of Cadmium] which results in decreased expression of TRMT13 mRNA (PMID 37236586)
- [Cadmium Chloride results in increased abundance of Cadmium] which results in increased expression of TRMT1L mRNA (PMID 37236586)
- [Cadmium Chloride results in increased abundance of Cadmium] which affects the expression of TRMT2A mRNA (PMID 28111341)
- [Tetradecanoylphorbol Acetate co-treated with [Cadmium Chloride results in increased abundance of Cadmium]] affects the expression of TRNP1 mRNA (PMID 31904401)
- [Cadmium Chloride results in increased abundance of Cadmium] which results in decreased expression of TRNT1 mRNA (PMID 37236586)
- [Cadmium Chloride results in increased abundance of Cadmium] which results in decreased expression of TRO mRNA (PMID 37325564)
- Cadmium Chloride inhibits the reaction [Methylnitronitrosoguanidine results in increased expression of TRP53 protein] (PMID 11516527, 12135628)
- [Cadmium Chloride results in increased abundance of Cadmium] which results in increased expression of TRP53 protein (PMID 37022104)
- [Cadmium Chloride results in increased abundance of Cadmium] which results in increased phosphorylation of TRP53 protein (PMID 32199951)
- [Methylnitronitrosoguanidine co-treated with Cadmium Chloride] results in increased expression of TRP53 mRNA (PMID 12135628)
- Polystyrenes inhibits the reaction [[Cadmium Chloride results in increased abundance of Cadmium] which results in increased expression of TRP53 protein] (PMID 37022104)
- TRP53 protein affects the susceptibility to Cadmium Chloride (PMID 21252392)
- VDAC2 protein inhibits the reaction [[Cadmium Chloride results in increased abundance of Cadmium] which results in increased phosphorylation of TRP53 protein] (PMID 32199951)
- [Cadmium Chloride results in increased abundance of Cadmium] which results in decreased expression of TRP53BP1 mRNA (PMID 28111341)
- [Cadmium Chloride results in increased abundance of Cadmium] which results in decreased expression of TRP53INP1 mRNA (PMID 37236586)
- [Cadmium Chloride results in increased abundance of Cadmium] which results in decreased expression of TRP53INP2 mRNA (PMID 37236586)
- [Cadmium Chloride results in increased abundance of Cadmium] which results in decreased expression of TRP53RKB mRNA (PMID 37236586)
- [Cadmium Chloride results in increased abundance of Cadmium] which results in increased expression of TRPM2 mRNA (PMID 37236586)
- [Cadmium Chloride results in increased abundance of Cadmium] which results in decreased expression of TRPT1 mRNA (PMID 37236586)
- [Cadmium Chloride results in increased abundance of Cadmium] which results in decreased expression of TRPV6 mRNA (PMID 37325564)
- [Cadmium Chloride results in increased abundance of Cadmium] which results in decreased expression of TRY5 mRNA (PMID 37236586)
- [Cadmium Chloride results in increased abundance of Cadmium] which results in decreased expression of TSC22D1 mRNA (PMID 37236586)
- [Cadmium Chloride results in increased abundance of Cadmium] which results in increased expression of TSEN34 mRNA (PMID 37236586)
- [Cadmium Chloride results in increased abundance of Cadmium] which results in increased expression of TSPAN18 mRNA (PMID 37236586)
- [Cadmium Chloride results in increased abundance of Cadmium] which results in increased expression of TSPAN31 mRNA (PMID 37236586)
- [Cadmium Chloride results in increased abundance of Cadmium] which results in decreased expression of TSPAN33 mRNA (PMID 37236586)
- [Cadmium Chloride results in increased abundance of Cadmium] which results in increased expression of TSPAN4 mRNA (PMID 37236586)
- [Cadmium Chloride results in increased abundance of Cadmium] which results in increased expression of TSPAN7 mRNA (PMID 37236586)
- [Cadmium Chloride results in increased abundance of Cadmium] which results in decreased expression of TSPYL4 mRNA (PMID 37236586)
- [Cadmium Chloride results in increased abundance of Cadmium] which results in increased expression of TSR1 mRNA (PMID 37325564)
- [Cadmium Chloride results in increased abundance of Cadmium] which results in increased expression of TST mRNA (PMID 37236586)
- [Cadmium Chloride results in increased abundance of Cadmium] which results in increased expression of TSTD1 mRNA (PMID 37236586)
- [Cadmium Chloride results in increased abundance of Cadmium] which results in increased expression of TSTD3 mRNA (PMID 28111341)
- [Cadmium Chloride results in increased abundance of Cadmium] which results in decreased expression of TTBK2 mRNA (PMID 28111341)
- [Cadmium Chloride results in increased abundance of Cadmium] which affects the expression of TTC14 mRNA (PMID 28111341)
- [Cadmium Chloride results in increased abundance of Cadmium] which results in increased expression of TTC16 mRNA (PMID 37236586)
- [Cadmium Chloride results in increased abundance of Cadmium] which results in decreased expression of TTC17 mRNA (PMID 37236586)
- [Cadmium Chloride results in increased abundance of Cadmium] which results in decreased expression of TTC19 mRNA (PMID 28111341)
- [Cadmium Chloride results in increased abundance of Cadmium] which results in increased expression of TTC3 mRNA (PMID 37236586)
- [Methylnitronitrosoguanidine co-treated with Cadmium Chloride] results in decreased expression of TTC3 mRNA (PMID 19840844)
- [Cadmium Chloride results in increased abundance of Cadmium] which results in decreased expression of TTC32 mRNA (PMID 37236586)
- [Cadmium Chloride results in increased abundance of Cadmium] which results in increased expression of TTC36 mRNA (PMID 37236586)
- [Cadmium Chloride results in increased abundance of Cadmium] which results in increased expression of TTC39AOS1 mRNA (PMID 37236586)
- [Cadmium Chloride results in increased abundance of Cadmium] which results in increased expression of TTC39B mRNA (PMID 37236586)
- [Cadmium Chloride results in increased abundance of Cadmium] which results in decreased expression of TTC39C mRNA (PMID 37325564)
- [Cadmium Chloride results in increased abundance of Cadmium] which results in decreased expression of TTC9C mRNA (PMID 37236586)
- [Cadmium Chloride results in increased abundance of Cadmium] which results in decreased expression of TTL mRNA (PMID 37236586)
- [Cadmium Chloride results in increased abundance of Cadmium] which results in decreased expression of TTLL13 mRNA (PMID 37236586)
- [Cadmium Chloride results in increased abundance of Cadmium] which results in decreased expression of TTLL3 mRNA (PMID 37325564)
- [Cadmium Chloride results in increased abundance of Cadmium] which results in increased expression of TTLL3 mRNA (PMID 37236586)
- [Cadmium Chloride results in increased abundance of Cadmium] which results in increased expression of TTLL4 mRNA (PMID 37236586)
- [Cadmium Chloride results in increased abundance of Cadmium] which results in increased expression of TTLL5 mRNA (PMID 37236586)
- [Cadmium Chloride results in increased abundance of Cadmium] which results in decreased expression of TTN mRNA (PMID 37325564)
- [Cadmium Chloride results in increased abundance of Cadmium] which results in decreased expression of TTPA mRNA (PMID 37236586)
- [Cadmium Chloride results in increased abundance of Cadmium] which results in increased expression of TTPAL mRNA (PMID 28111341, 37325564)
- [Cadmium Chloride results in increased abundance of Cadmium] which results in increased expression of TUBA1A mRNA (PMID 28111341)
- [Cadmium Chloride results in increased abundance of Cadmium] which results in decreased expression of TUBA4A mRNA (PMID 37236586)
- [Cadmium Chloride results in increased abundance of Cadmium] which results in decreased expression of TUBB2A mRNA (PMID 37236586)
- [Cadmium Chloride results in increased abundance of Cadmium] which results in decreased expression of TUBB6 mRNA (PMID 37236586)
- [Cadmium Chloride results in increased abundance of Cadmium] which results in increased expression of TUBD1 mRNA (PMID 37236586)
- [Cadmium Chloride results in increased abundance of Cadmium] which results in increased expression of TUBG2 mRNA (PMID 28111341)
- [Cadmium Chloride results in increased abundance of Cadmium] which affects the expression of TUBGCP4 mRNA (PMID 28111341)
- [Cadmium Chloride results in increased abundance of Cadmium] which results in increased expression of TUNAR mRNA (PMID 37325564)
- [Cadmium Chloride results in increased abundance of Cadmium] which results in decreased expression of TUSC2 mRNA (PMID 37236586)
- [Cadmium Chloride results in increased abundance of Cadmium] which results in increased expression of TUSC3 mRNA (PMID 37236586)
- [Cadmium Chloride results in increased abundance of Cadmium] which results in decreased expression of TWF1 mRNA (PMID 37236586)
- [Cadmium Chloride results in increased abundance of Cadmium] which results in increased expression of TWF2 mRNA (PMID 37236586)
- [Cadmium Chloride results in increased abundance of Cadmium] which results in increased expression of TXLNG mRNA (PMID 37236586)
- [Methylnitronitrosoguanidine co-treated with Cadmium Chloride] results in increased expression of TXN1 mRNA (PMID 19840844)
- [Cadmium Chloride results in increased abundance of Cadmium] which results in increased expression of TXNDC12 mRNA (PMID 37236586)
- [Cadmium Chloride results in increased abundance of Cadmium] which results in increased expression of TXNDC16 mRNA (PMID 37236586)
- [Cadmium Chloride results in increased abundance of Cadmium] which results in increased expression of TXNDC17 mRNA (PMID 37236586)
- [Cadmium Chloride results in increased abundance of Cadmium] which results in increased expression of TXNDC5 mRNA (PMID 37236586)
- [Cadmium Chloride results in increased abundance of Cadmium] which results in increased expression of TXNIP mRNA (PMID 37325564)
- [Cadmium Chloride results in increased abundance of Cadmium] which results in decreased expression of TXNL4A mRNA (PMID 37325564)
- [Cadmium Chloride results in increased abundance of Cadmium] which results in decreased expression of TYMS mRNA (PMID 37236586)
- [Cadmium Chloride results in increased abundance of Cadmium] which results in increased expression of TYSND1 mRNA (PMID 37236586)
- [Cadmium Chloride results in increased abundance of Cadmium] which results in decreased expression of U2AF1 mRNA (PMID 37236586)
- [Cadmium Chloride results in increased abundance of Cadmium] which results in decreased expression of UBA1 mRNA (PMID 28111341)
- [Cadmium Chloride results in increased abundance of Cadmium] which affects the expression of UBA3 mRNA (PMID 28111341)
- [Cadmium Chloride results in increased abundance of Cadmium] which affects the expression of UBAP1 mRNA (PMID 28111341)
- [Cadmium Chloride results in increased abundance of Cadmium] which results in increased expression of UBASH3B mRNA (PMID 37236586)
- [Cadmium Chloride results in increased abundance of Cadmium] which results in decreased expression of UBB mRNA (PMID 37236586)
- [Cadmium Chloride results in increased abundance of Cadmium] which results in decreased expression of UBC mRNA (PMID 37325564)
- [Methylnitronitrosoguanidine co-treated with Cadmium Chloride] results in decreased expression of UBC mRNA (PMID 19840844)
- [Cadmium Chloride results in increased abundance of Cadmium] which results in decreased expression of UBE2A mRNA (PMID 37236586)
- [Cadmium Chloride results in increased abundance of Cadmium] which results in decreased expression of UBE2B mRNA (PMID 37236586)
- [Cadmium Chloride results in increased abundance of Cadmium] which results in decreased expression of UBE2D1 mRNA (PMID 26912277)
- [Cadmium Chloride results in increased abundance of Cadmium] which results in decreased expression of UBE2D2 mRNA (PMID 26912277)
- [Cadmium Chloride results in increased abundance of Cadmium] which results in decreased expression of UBE2D2A mRNA (PMID 37236586)
- [Cadmium Chloride results in increased abundance of Cadmium] which results in increased expression of UBE2D2A mRNA (PMID 28111341)
- [Cadmium Chloride results in increased abundance of Cadmium] which results in decreased expression of UBE2D3 mRNA (PMID 26912277)
- [Cadmium Chloride results in increased abundance of Cadmium] which results in increased expression of UBE2D3 mRNA (PMID 37325564)
- [Cadmium Chloride results in increased abundance of Cadmium] which results in increased expression of UBE2E1 mRNA (PMID 37325564)
- [Cadmium Chloride results in increased abundance of Cadmium] which results in increased expression of UBE2E2 mRNA (PMID 37236586)
- [Cadmium Chloride results in increased abundance of Cadmium] which results in decreased expression of UBE2J1 mRNA (PMID 37236586)
- [Cadmium Chloride results in increased abundance of Cadmium] which results in decreased expression of UBE2K mRNA (PMID 37236586)
- [Cadmium Chloride results in increased abundance of Cadmium] which results in increased expression of UBE2L6 mRNA (PMID 37236586)
- [Cadmium Chloride results in increased abundance of Cadmium] which results in decreased expression of UBE2N mRNA (PMID 37236586)
- [Cadmium Chloride results in increased abundance of Cadmium] which results in decreased expression of UBE2Q2 mRNA (PMID 37236586)
- [Cadmium Chloride results in increased abundance of Cadmium] which results in increased expression of UBE2QL1 mRNA (PMID 37236586)
- [Cadmium Chloride results in increased abundance of Cadmium] which results in increased expression of UBE2R2 mRNA (PMID 37236586)
- [Cadmium Chloride results in increased abundance of Cadmium] which results in decreased expression of UBE2V2 mRNA (PMID 37236586)
- [Cadmium Chloride results in increased abundance of Cadmium] which results in increased expression of UBE3D mRNA (PMID 37236586)
- [Cadmium Chloride results in increased abundance of Cadmium] which results in decreased expression of UBLCP1 mRNA (PMID 37236586)
- [Cadmium Chloride results in increased abundance of Cadmium] which results in decreased expression of UBQLN2 mRNA (PMID 37236586)
- [Cadmium Chloride results in increased abundance of Cadmium] which results in increased expression of UBR3 mRNA (PMID 28111341)
- [Cadmium Chloride results in increased abundance of Cadmium] which results in decreased expression of UBR4 mRNA (PMID 37325564)
- [Cadmium Chloride results in increased abundance of Cadmium] which results in decreased expression of UBTF mRNA (PMID 37236586, 37325564)
- [Cadmium Chloride results in increased abundance of Cadmium] which results in decreased expression of UBXN1 mRNA (PMID 37236586)
- [Cadmium Chloride results in increased abundance of Cadmium] which results in increased expression of UBXN2A mRNA (PMID 37236586)
- [Cadmium Chloride results in increased abundance of Cadmium] which results in increased expression of UBXN6 mRNA (PMID 37236586)
- [Cadmium Chloride results in increased abundance of Cadmium] which results in decreased expression of UBXN7 mRNA (PMID 37236586)
- [Cadmium Chloride results in increased abundance of Cadmium] which results in increased expression of UBXN8 mRNA (PMID 28111341)
- [Cadmium Chloride results in increased abundance of Cadmium] which results in increased expression of UCHL5 mRNA (PMID 37236586)
- [Cadmium Chloride results in increased abundance of Cadmium] which results in increased expression of UCKL1OS mRNA (PMID 37236586)
- [Cadmium Chloride results in increased abundance of Cadmium] which results in increased expression of UCP1 mRNA (PMID 38382403)
- [Cadmium Chloride results in increased abundance of Cadmium] which results in increased expression of UEVLD mRNA (PMID 37236586)
- [Cadmium Chloride results in increased abundance of Cadmium] which results in increased expression of UFC1 mRNA (PMID 37236586)
- [Cadmium Chloride results in increased abundance of Cadmium] which results in decreased expression of UFD1 mRNA (PMID 37236586)
- [Cadmium Chloride results in increased abundance of Cadmium] which results in increased expression of UFM1 mRNA (PMID 37325564)
- [Cadmium Chloride results in increased abundance of Cadmium] which results in increased expression of UFSP1 mRNA (PMID 37236586)
- [Cadmium Chloride results in increased abundance of Cadmium] which results in increased expression of UGGT2 mRNA (PMID 37236586)
- [Cadmium Chloride results in increased abundance of Cadmium] which results in increased expression of UGP2 mRNA (PMID 37236586)
- [Cadmium Chloride results in increased abundance of Cadmium] which results in decreased expression of UGT2B1 mRNA (PMID 37236586)
- [Cadmium Chloride results in increased abundance of Cadmium] which results in increased expression of UGT2B35 mRNA (PMID 37236586)
- [Cadmium Chloride results in increased abundance of Cadmium] which results in increased expression of UGT2B5 mRNA (PMID 37236586)
- [Cadmium Chloride results in increased abundance of Cadmium] which results in decreased expression of UIMC1 mRNA (PMID 37236586)
- [Cadmium Chloride results in increased abundance of Cadmium] which results in increased expression of UMPS mRNA (PMID 37236586)
- [Cadmium Chloride results in increased abundance of Cadmium] which results in decreased expression of UNC13C mRNA (PMID 37325564)
- [Cadmium Chloride results in increased abundance of Cadmium] which results in increased expression of UNC45A mRNA (PMID 28111341)
- [Cadmium Chloride results in increased abundance of Cadmium] which results in decreased expression of UNC50 mRNA (PMID 37236586)
- [Cadmium Chloride results in increased abundance of Cadmium] which results in decreased expression of UNC5A mRNA (PMID 36114956)
- [Cadmium Chloride results in increased abundance of Cadmium] which results in increased expression of UNC5A mRNA (PMID 37325564)
- [Cadmium Chloride results in increased abundance of Cadmium] which results in increased expression of UNC5B mRNA (PMID 36114956)
- [Cadmium Chloride results in increased abundance of Cadmium] which results in increased expression of UNC5C mRNA (PMID 36114956)
- [Cadmium Chloride results in increased abundance of Cadmium] which results in increased expression of UNC79 mRNA (PMID 37236586)
- [Cadmium Chloride results in increased abundance of Cadmium] which results in increased expression of UNC93A2 mRNA (PMID 37236586)
- [Cadmium Chloride results in increased abundance of Cadmium] which results in increased expression of UPB1 mRNA (PMID 37236586)
- [Cadmium Chloride results in increased abundance of Cadmium] which results in increased expression of UPF1 mRNA (PMID 28111341)
- [Cadmium Chloride results in increased abundance of Cadmium] which results in decreased expression of UPF2 mRNA (PMID 28111341)
- [Cadmium Chloride results in increased abundance of Cadmium] which results in increased expression of UPF3A mRNA (PMID 28111341)
